okaramine B biosynthetic gene cluster (FunBGCs FBGC00116)

Organism: Penicillium simplicissimum AK-40
Core enzymes: NRPS, PT (DMATS)

Genes, in cluster order
- okaA (BBB04327.1; 1981 aa, -): nonribosomal peptide synthetase OkaA
- okaB (BBB04328.1; 450 aa, +): FAD-dependent monooxygenase OkaB
- okaC (BBB04329.1; 429 aa, -): DMATS-type prenyltransferase OkaC
- okaD (BBB04330.1; 529 aa, +): cytochrome P450 monooxygenase OkaD
- okaE (BBB04331.1; 300 aa, +): 2OG-Fe(II)-dependent dioxygenase OkaE
- okaF (BBB04332.1; 382 aa, +): methyltransferase OkaF
- okaG (BBB04333.1; 538 aa, -): cytochrome P450 monooxygenase OkaG

References: PMID 29384650, doi:10.1021/acschembio.7b00878